# Transforming protein RhoA (gene RHOA, UniProt P61585, BMDBP01599)

Organism: Bos taurus
Type: enzyme
EC: 3.6.5.2
General function: Involved in GTP binding
Specific function: Regulates a signal transduction pathway linking plasma membrane receptors to the assembly of focal adhesions and actin stress fibers. Involved in a microtubule-dependent signal that is required for the myosin contractile ring formation during cell cycle cytokinesis. Plays an essential role in cleavage furrow formation. Required for the apical junction formation of keratinocyte cell-cell adhesion. May be an activator of PLCE1. Activated by ARHGEF2, which promotes the exchange of GDP for GTP. Essential for the SPATA13-mediated regulation of cell migration and adhesion assembly and disassembly. The MEMO1-RHOA-DIAPH1 signaling pathway plays an important role in ERBB2-dependent stabilization of microtubules at the cell cortex. It controls the localization of APC and CLASP2 to the cell membrane, via the regulation of GSK3B activity. In turn, membrane-bound APC allows the localization of the MACF1 to the cell membrane, which is required for microtubule capture and stabilization (By similarity). Regulates KCNA2 potassium channel activity by reducing its location at the cell surface in response to CHRM1 activation; promotes KCNA2 endocytosis (By similarity).

## Associated metabolites
Magnesium